References for The Universal Stress Protein-B (UspB) Family (TC 9.B.4)
============================================================

Diez, A.A., A. Tunlid, and T. Nystrom. (2002). The Escherichia coli ftsK1 mutation attenuates the induction of σS-dependent genes upon transition to stationary phase. FEMS Microbiol. Lett. 206: 19-23.
Farewell, A., K. Kvint, and T. Nystrom. (1998). uspB, a new σS-regulated gene in Escherichia coli which is required for stationary-phase resistance to ethanol. J. Bacteriol. 180: 6140-6147.
Persson, O., T. Nyström, and A. Farewell. (2010). UspB, a member of the sigma-S regulon, facilitates RuvC resolvase function. DNA Repair (Amst) 9: 1162-1169.
Prytz, I., A.M. Sanden, T. Nystrom, A. Farewell, A. Wahlstrom, C. Forberg, Z. Pragai, M. Barer, C. Harwood, and G. Larsson. (2003). Fed-batch production of recombinant β-galactosidase using the universal stress promoters uspA and uspB in high cell density cultivations. Biotechnol. Bioeng. 83: 595-603.